Pathway figure: TLR signalling pathways
Paper: Cell signalling in macrophages, the principal innate immune effector cells of rheumatoid arthritis. Stefan K Drexler, et al. Arthritis Res Ther. 2008;10(5):216-216. PMC2592774, F1
Candidate Homo sapiens genes, from OCR of the figure and alias matching: MAL, IRAK1, SYK, TRAF6, TBK1, TRAF3, IRF3, TNF, MYD88, MT-CO2
Candidate Mus musculus genes, from OCR of the figure and alias matching: Tlr4, Mal, Tks, Syk, Traf6, Tbk1, Traf3, Tnf, Myd88, mt-Co2

Caption: TLR signalling pathways. For simplicity reasons the signalling pathways induced by toll-like receptor (TLR)4, which utilises all four known adaptor proteins, is shown. Following stimulation and dimerisation, the IL-1R and TLR signalling pathways, with the exception of TLR3, recruit the adaptor molecule MyD88 and induce nuclear factor (NF)-κB and mitogen-activated protein kinases (MAPKs) through IL-1R associated kinase (IRAK)-4, IRAK-1 and TNF receptor associated factor (TRAF)-6. In addition, a MyD88-independent signalling pathway is utilised by TLR3 and TLR4, which depends on the adaptor molecule TRIF (TIR-domain-containing adapter-inducing interferon-β) and leads to the induction of interferon regulatory factors (IRFs) and a late activation of NF-κB. Signalling through TLR4 results in phosphoprylation and activation of protein tyrosine kinases (TKs). The Tec family member Btk interacts with the Toll/IL-1 receptor (TIR) domains of TLRs, MyD88 and Mal (MyD88 adaptor like protein). Once activated, Btk phoshporylates Mal and activates NF-κB and/or p38 MAPK. Src family kinases (SFKs; for example, Hck) are known to function upstream of both Pyk2 and Syk kinases, respectively, in TLR signalling. TLRs mediate phosphatidylinositol-3-kinase (PI3K) activation that suppresses p38 MAPK and NF-κB. Inhibition of these signalling cascades by PI3K is possibly mediated by protein kinase B (PKB), and limits the production of inflammatory cytokines. IKK = IkappaB kinase; RANTES, Regulated on activation, normal T expressed and secreted; TBK, TANK-binding kinase; TNF, tumour necrosis factor; TRAM, TRIF-related adaptor molecule.
